Pathway: L-valine biosynthesis
Organism: Acinetobacter baumannii (strain AB307-0294)

Class: Amino-acid biosynthesis

Sub-pathway: L-valine from pyruvate
Step 2 of 4: Ketol-acid reductoisomerase (NADP(+)), gene ilvC (ABBFA_003011), UniProt B7H047, EC 1.1.1.86
  (2R)-2,3-dihydroxy-3-methylbutanoate + NADP(+) = (2S)-2-acetolactate + NADPH + H(+) [RHEA:22068]
  (2R,3R)-2,3-dihydroxy-3-methylpentanoate + NADP(+) = (S)-2-ethyl-2-hydroxy-3-oxobutanoate + NADPH + H(+) [RHEA:13493]
  Cofactors: Mg(2+)
  Evidence for the pathway: by sequence model
Step 3 of 4: Dihydroxy-acid dehydratase, gene ilvD (ABBFA_000026), UniProt B7GUZ8, EC 4.2.1.9
  (2R)-2,3-dihydroxy-3-methylbutanoate => 3-methyl-2-oxobutanoate + H2O [RHEA:24809]
  (2R,3R)-2,3-dihydroxy-3-methylpentanoate => (S)-3-methyl-2-oxopentanoate + H2O [RHEA:27694]
  Cofactors: [2Fe-2S] cluster, Mg(2+)
  Function: Functions in the biosynthesis of branched-chain amino acids. Catalyzes the dehydration of (2R,3R)-2,3-dihydroxy-3-methylpentanoate (2,3-dihydroxy-3-methylvalerate) into 2-oxo-3-methylpentanoate (2-oxo-3-methylvalerate) and of (2R)-2,3-dihydroxy-3-methylbutanoate (2,3-dihydroxyisovalerate) into 2-oxo-3-methylbutanoate (2-oxoisovalerate), the penultimate precursor to L-isoleucine and L-valine, respectively.
  Evidence for the pathway: by sequence model
